iMM904: Glutamate metabolism
Organism: Saccharomyces cerevisiae S288C
17 reactions and 18 genes.

1. Phosphoglucosamine mutase (PGAMT), EC 5.4.2.10
   D-Glucosamine 1-phosphate <-> D-Glucosamine 6-phosphate  (cytosol)
   Genes: PCM1

2. N acetylglucosamine 6 phosphate synthase (ACGAM6PS), EC 2.3.1.4
   Acetyl-CoA + D-Glucosamine 6-phosphate <-> N-Acetyl-D-glucosamine 6-phosphate + CoA + H+  (cytosol)
   Genes: GNA1

3. Phosphoacetylglucosamine mutase (ACGAMPM), EC 5.4.2.3
   N-Acetyl-D-glucosamine 6-phosphate <-> N-Acetyl-D-glucosamine 1-phosphate  (cytosol)
   Genes: PCM1

4. UDP N acetylglucosamine diphosphorylase (UDPACGLP), EC 2.7.7.23
   N-Acetyl-D-glucosamine 1-phosphate + H+ + UTP <-> Diphosphate + UDP-N-acetyl-D-galactosamine  (cytosol)
   Genes: QRI1

5. Chitin synthase (CHTNS)
   UDP-N-acetyl-D-galactosamine -> Chitin monomer + H+ + UDP  (cytosol)
   Genes: CHS1 or CHS2 or CHS3

6. Chitin deacetylase (CHTNDA)
   Chitin monomer + H2O -> Acetate + Chitosan + H+  (cytosol)
   Genes: CDA1 or CDA2

7. Glucosamine-6-phosphate deaminase (G6PDA), EC 3.5.99.6
   D-Glucosamine 6-phosphate + H2O -> D-Fructose 6-phosphate + Ammonium  (cytosol)

8. 1 pyrroline 5 carboxylate dehydrogenase  mitochondrial (P5CDm), EC 1.5.1.12, 1.2.1.88
   1-Pyrroline-5-carboxylate + 2 H2O + NAD+ -> L-Glutamate + H+ + NADH  (mitochondria)

9. D1 pyrroline 5 carboxylate dehydrogenase  mitochondrial (PYR5CDm), EC 1.5.1.12
   L-Glutamate 5-semialdehyde + H2O + NADP+ -> L-Glutamate + 2 H+ + NADPH  (mitochondria)
   Genes: PUT2

10. 4-aminobutyrate transaminase (ABTA), EC 2.6.1.19
   4-Aminobutanoate + 2-Oxoglutarate -> L-Glutamate + Succinic semialdehyde  (cytosol)
   Genes: UGA1

11. Glutamate Decarboxylase (GLUDC), EC 4.1.1.15
   L-Glutamate + H+ -> 4-Aminobutanoate + CO2  (cytosol)
   Genes: GAD1

12. Glutamate dehydrogenase  NAD (GLUDxi), EC 1.4.1.3, 1.4.1.2, 1.4.1.4
   L-Glutamate + H2O + NAD+ -> 2-Oxoglutarate + H+ + NADH + Ammonium  (cytosol)
   Genes: GDH2

13. Glutamate synthase  NADH2 (GLUSx), EC 1.4.1.14
   2-Oxoglutarate + L-Glutamine + H+ + NADH -> 2 L-Glutamate + NAD+  (cytosol)
   Genes: GLT1

14. Glutamate dehydrogenase (NADP) (GLUDy), EC 1.4.1.13, 1.4.1.3, 1.4.1.4
   2-Oxoglutarate + H+ + NADPH + Ammonium -> L-Glutamate + H2O + NADP+  (cytosol)
   Genes: GDH1 or GDH3

15. Succinate-semialdehyde dehydrogenase (NADP) (SSALy), EC 1.2.1.79, 1.2.1.16
   H2O + NADP+ + Succinic semialdehyde -> 2 H+ + NADPH + Succinate  (cytosol)
   Genes: UGA2

16. Glutathione oxidoreductase (GTHOm), EC 1.8.1.7
   Oxidized glutathione + H+ + NADPH -> 2 Reduced glutathione + NADP+  (mitochondria)
   Genes: GLR1 and GRX5

17. Glutathione peroxidase  mitochondria (GTHPm), EC 1.11.1.9
   2 Reduced glutathione + Hydrogen peroxide <-> Oxidized glutathione + 2 H2O  (mitochondria)
   Genes: GRX5

Genes: GNA1, PCM1, CDA1, CDA2, CHS1, CHS2, CHS3, UGA1, GLT1, GLR1, GRX5, GAD1, GDH2, GDH1, GDH3, UGA2, QRI1, PUT2